Relations between molecules in a Homo sapiens pathway from NCI Pathway Interaction Database.
Pathway Commons derived these pairs by rule from the database's reactions. Any PMIDs belong to those reactions, and may not test the pair.

- AKT1 changes the state of FOXO1 [PMID 10102273, 10358075, 10358076, 11030146, 11237865, 11311120 and 96 more]; FOXO3 [PMID 10102273, 10358075, 10910908, 10995739, 11154281, 11875118 and 90 more]; FOXO4 [PMID 10102273, 10217147, 10358075, 11313479, 11896584, 12857750 and 26 more].
- Each of CDK2, CDK4 changes the state of SMAD4 [PMID 15241418].
- Each of CITED1, HDAC1, HDAC2, HSPA8, NCOR1, PIAS3, RBBP4, RBBP7, SAP18, SAP30, SIN3A, SIN3B, SKI, SNIP1 changes the state of SMAD2 [PMID 9707553, 9722503, 10199400, 10485843, 10575014, 10722728 and 6 more]; SMAD3 [PMID 9679056, 9679060, 9707553, 9722503, 10485843, 10575014 and 8 more]; SMAD4 [PMID 9679056, 9679060, 9707553, 9722503, 10199400, 10485843 and 11 more].
- CREBBP changes the state of SMAD2 [PMID 9707553, 9722503, 10199400, 10485843, 10575014, 10722728 and 6 more]; SMAD3 [PMID 9679056, 9679060, 9707553, 9722503, 10037600, 10485843 and 10 more]; SMAD4 [PMID 9679056, 9679060, 9707553, 9722503, 10037600, 10199400 and 13 more]; VDR [PMID 10037600, 15688032].
- Each of CTBP1, TGIF1 changes the state of SMAD2, SMAD4 [PMID 9707553, 9722503, 10199400, 10485843, 10575014, 10722728 and 6 more].
- EP300 changes the state of DCP1A, FOXH1 [PMID 11836524]; SMAD2 [PMID 9707553, 9722503, 10199400, 10485843, 10575014, 10722728 and 7 more]; SMAD3 [PMID 9679056, 9679060, 9707553, 9722503, 10037600, 10485843 and 10 more]; SMAD4 [PMID 9679056, 9679060, 9707553, 9722503, 10037600, 10199400 and 14 more]; VDR [PMID 10037600, 15688032].
- Each of KAT2A, PIAS4 changes the state of SMAD3, SMAD4 [PMID 9679056, 9679060, 9707553, 9722503, 10485843, 10575014 and 8 more].
- KAT2B changes the state of SMAD2 [PMID 11058129, 17074756]; SMAD3, SMAD4 [PMID 9679056, 9679060, 9707553, 9722503, 10485843, 10575014 and 8 more].
- NCOA1 changes the state of SMAD3, SMAD4 [PMID 10037600, 15688032]; VDR [PMID 10037600, 15688032, 20371703, 25279795].
- CDK2 controls phosphorylation of SMAD3 [PMID 9380693, 10197981, 15241418, 15520018, 16156666, 18032789 and 13 more].
- CDK4 controls phosphorylation of SMAD3 [PMID 9380693, 10197981, 15241418, 15520018, 16156666, 18032789 and 27 more].
- AKT1 controls transport of FOXO1, FOXO3, FOXO4 [PMID 15084259].
- Each of CBFB, CREB1, RUNX1, RUNX3 controls expression of IGHA1 [PMID 10531362, 10652350, 10748032].
- CEBPB controls expression of CDKN2B [PMID 11013220, 16959612, 18555778].
- ESR1 controls expression of COL1A2 [PMID 11114293, 11555647].
- FOS controls expression of JUN [PMID 10022869, 12374795]; SMAD7 [PMID 10843994].
- FOXG1 controls expression of CDKN1A [PMID 15084259].
- FOXH1 controls expression of GSC [PMID 1352187, 9417125, 9533949, 9702197, 16153702, 17068183 and 5 more]; MEF2C [PMID 15363409].
- Each of FOXO1, FOXO3, FOXO4 controls expression of CDKN1A [PMID 15084259]; CDKN2B [PMID 16959612].
- GATA3 controls expression of IL10 [PMID 11790301]; IL5 [PMID 11790301, 15826950].
- IRF7 controls expression of IFNB1 [PMID 14729983, 31154625].
- JUN controls expression of SMAD7 [PMID 10843994].
- MAX controls expression of SERPINE1 [PMID 9606191, 10557285, 12551947].
- Each of MYC, ZBTB17 controls expression of CDKN2B [PMID 11013220, 11283613, 11283614, 11804592, 15241418].
- NKX2-5 controls expression of MEF2C [PMID 15363409, 18511691, 18599438].
- NR3C1 controls expression of SERPINE1 [PMID 10518526].
- SMAD2 controls expression of CDKN1A [PMID 15084259]; CDKN2B [PMID 11013220, 11283613, 11283614, 11804592, 15241418, 16959612 and 1 more]; GSC [PMID 1352187, 9417125, 9533949, 9702197, 16153702, 17068183 and 5 more]; MEF2C [PMID 15363409]; SMAD7 [PMID 8194369, 9013947, 9420430, 9551976, 9858567, 10067896 and 12 more].
- SMAD3 controls expression of CDKN1A [PMID 7664346, 8242752, 8343963, 8988173, 9618481, 10878024 and 22 more]; CDKN2B [PMID 11013220, 11283613, 11283614, 11804592, 15241418, 16959612 and 1 more]; COL1A2 [PMID 11007770, 11114293, 11555647, 12446674, 12917425, 16025520 and 3 more]; GSC [PMID 1352187, 9417125, 9533949, 9702197, 16153702, 17068183 and 5 more]; IFNB1 [PMID 14729983]; IGHA1 [PMID 10531362, 10652350, 10748032]; IL10, IL5 [PMID 11790301]; ITGB5 [PMID 10964912]; JUN [PMID 10022869, 12374795]; LAMC1 [PMID 11801598]; SERPINE1 [PMID 9606191, 10199400, 10518526, 10557285, 11018023, 11427533 and 6 more]; SMAD7 [PMID 8194369, 9013947, 9420430, 9551976, 9858567, 10067896 and 13 more].
- SMAD4 controls expression of CDKN1A [PMID 7664346, 8242752, 8343963, 8988173, 9618481, 10878024 and 21 more]; CDKN2B [PMID 11013220, 11283613, 11283614, 11804592, 15241418, 16959612 and 1 more]; COL1A2 [PMID 11007770, 11114293, 11555647, 12446674, 12917425, 16025520 and 3 more]; GSC [PMID 1352187, 9417125, 9533949, 9702197, 16153702, 17068183 and 5 more]; IFNB1 [PMID 14729983]; IGHA1 [PMID 10531362, 10652350, 10748032]; IL10, IL5 [PMID 11790301]; ITGB5 [PMID 10964912]; JUN [PMID 10022869, 12374795]; LAMC1 [PMID 11801598]; MEF2C [PMID 15363409]; SERPINE1 [PMID 9606191, 10199400, 10518526, 10557285, 11018023, 11427533 and 6 more]; SMAD7 [PMID 8194369, 9013947, 9420430, 9551976, 9858567, 10067896 and 13 more].
- SP1 controls expression of CDKN1A [PMID 9191053, 9618481, 10030670, 10878024, 11126357, 15345676]; CDKN2B [PMID 11013220, 11283613, 11283614, 11804592, 15241418, 18555778]; COL1A2 [PMID 11007770, 11114293, 11555647, 12446674, 12917425, 14603527 and 4 more]; ITGB5 [PMID 10964912]; SMAD7 [PMID 10843994].
- SP3 controls expression of ITGB5 [PMID 10964912].
- TFE3 controls expression of LAMC1 [PMID 11801598]; SERPINE1 [PMID 9606191, 10557285, 12551947]; SMAD7 [PMID 10973944].
- Found in complexes with one another: CEBPB, FOXO1, SMAD3, SMAD4 [PMID 9732876, 10220381, 10575014, 10942775, 11432852, 11752591 and 11 more].
- Found in complexes with one another: HDAC1, HDAC2, NCOR1, RBBP4, RBBP7, SAP18, SAP30, SIN3A, SIN3B, SKIL, SMAD2, SMAD4 [PMID 9139820, 9150133, 9150134, 9150135, 9150137, 9389648 and 69 more].
- Found in complexes with one another: FOXG1, FOXO3, SMAD2, SMAD4 [PMID 15084259].
- Found in complexes with one another: CEBPB, FOXO4, SMAD2, SMAD4 [PMID 15084259].
- Found in complexes with one another: E2F4, RBL1, SMAD3, SMAD4, TFDP1 [PMID 12096339, 12150994, 14681455, 23842645, 27753528, 35082292].
- Found in complexes with one another: CBFB, RUNX1, SMAD3, SMAD4 [PMID 11276260, 22193545].
- Found in complexes with one another: E2F5, RBL1, SMAD3, SMAD4, TFDP1 [PMID 7760804, 12150994, 14681455, 23842645, 35082292].
- Found in complexes with one another: DCP1A, FOXH1, SMAD2, SMAD4 [PMID 9389648, 10199400].
- Found in complexes with one another: SMAD2, SMAD4, SP1, ZBTB17 [PMID 11432852].
- Found in complexes with one another: FOS, JUN, SMAD3, SMAD4 [PMID 7816143, 8628277, 9334186, 9443941, 9510247, 9732876 and 9 more].
- Found in complexes with one another: MED15, SMAD2, SMAD4.
- Found in complexes with one another: FOXH1, NKX2-5, SMAD2, SMAD4.
- Found in complexes with one another: CBFB, RUNX3, SMAD3, SMAD4.
- Found in complexes with one another: AR, SMAD3, SMAD4.
- Found in complexes with one another: ATF2, SMAD3, SMAD4.
- Found in complexes with one another: ATF3, SMAD3, SMAD4.
- Found in complexes with one another: DLX1, SMAD3, SMAD4.
- Found in complexes with one another: ESR1, SMAD3, SMAD4.
- Found in complexes with one another: GATA3, SMAD3, SMAD4.
- Found in complexes with one another: HNF4A, SMAD3, SMAD4.
- Found in complexes with one another: IRF7, SMAD3, SMAD4.
- Found in complexes with one another: MAX, SMAD3, SMAD4.
- Found in complexes with one another: MEF2C, SMAD3, SMAD4.
- Found in complexes with one another: MYOD1, SMAD3, SMAD4.
- Found in complexes with one another: NR3C1, SMAD3, SMAD4.
- Found in complexes with one another: RUNX2, SMAD3, SMAD4.
- Found in complexes with one another: SMAD3, SMAD4, SP3.
- Found in complexes with one another: SMAD3, SMAD4, TFE3.
- Found in complexes with one another: SMAD3, SMAD4, TGIF2.
- Found in complexes with one another: SMAD3, SMAD4, VDR.
- Found in complexes with one another: FOXG1, FOXO3, SMAD3 [PMID 15084259].
- Found in complexes with one another: FOXG1, FOXO4, SMAD3 [PMID 15084259].
- Found in complexes with one another: SMAD3, SP1, ZBTB17 [PMID 11432852].
- Found in complexes with one another: MED15, SMAD3.
- Found in complexes with one another: FOXG1, FOXO1, SMAD2.
- Found in complexes with one another: CTBP1, HDAC1, HDAC2, RBBP4, RBBP7, SAP18, SAP30, SIN3A, SIN3B, TGIF1 [PMID 10199400, 12700765, 16140033].
- Found in complexes with one another: HDAC1, HDAC2, NCOR1, RBBP4, RBBP7, SAP18, SAP30, SIN3A, SIN3B, SKI [PMID 10049357, 10485843, 10575014, 11752591].
- Found in complexes with one another: CEBPB, FOXO3.
- Found in complexes with one another: MYC, ZBTB17 [PMID 15616584].
- Found in complexes with one another: CITED1, CREBBP.
- Found in complexes with one another: CREBBP, NCOA1 [PMID 11971985].
- Found in complexes with one another: CREBBP, PIAS3.
- Found in complexes with one another: CREBBP, SNIP1.
- Found in complexes with one another: CITED1, EP300.
- Found in complexes with one another: EP300, NCOA1 [PMID 8876171, 11867769].
- Found in complexes with one another: EP300, PIAS3 [PMID 14691252].
- Found in complexes with one another: EP300, SNIP1.
- Found in complexes with one another: CITED1, HSPA8.
- Found in complexes with one another: MEF2C, NCOA2.
- Found in complexes with one another: MYOD1, TCF3.

Genes (82): AKT1, AR, ATF2, ATF3, CBFB, CDK2, CDK4, CDKN1A, CDKN2B, CEBPB, CITED1, COL1A2, CREB1, CREBBP, CTBP1, DCP1A, DLX1, E2F4, E2F5, EP300, ESR1, FOS, FOXG1, FOXH1, FOXO1, FOXO3, FOXO4, GATA3, GSC, HDAC1, HDAC2, HNF4A, HSPA8, IFNB1, IGHA1, IL10, IL5, IRF7, ITGB5, JUN, KAT2A, KAT2B, LAMC1, MAX, MED15, MEF2C, MYC, MYOD1, NCOA1, NCOA2, NCOR1, NKX2-5, NR3C1, PIAS3, PIAS4, RBBP4, RBBP7, RBL1, RUNX1, RUNX2, RUNX3, SAP18, SAP30, SERPINE1, SIN3A, SIN3B, SKI, SKIL, SMAD2, SMAD3, SMAD4, SMAD7, SNIP1, SP1, SP3, TCF3, TFDP1, TFE3, TGIF1, TGIF2, VDR, ZBTB17

Pathway: Regulation of nuclear SMAD2/3 signaling